Text mining of the figure suggests these Homo sapiens genes: GLS

Caption: Nested ANOVAs were utilized on microarray data to test for altered expression of the major sulfur utilization biosynthetic pathways as described. The pathways linking one major metabolite to another with statistically significant altered expression are shown as colored arrows. Red shows that the 35S:MYB lines led to increased transcript levels for the biosynthetic pathway in comparison to wild-type, while blue shows decreased transcript levels. Dark color represents a change of 50 percent or more while the lighter color shows a change of less than 50 percent. The genes used for each pathway are as listed in . MYB28 illustrates the comparison of transcript levels in 35S:MYB28 lines versus Col-0. MYB29 illustrates the comparison of transcript levels in 35S:MYB29 lines versus Col-0. MYB76 illustrates the comparison transcript levels in 35S:MYB76 lines versus Col-0.
Paper: A Systems Biology Approach Identifies a R2R3 MYB Gene Subfamily with Distinct and Overlapping Functions in Regulation of Aliphatic Glucosinolates. Ida Elken Sønderby, et al. PLoS One. 2007;2(12):e1322. PMC2147653, F4
Pathway figure: A Systems Biology Approach Identifies a R2R3 MYB Gene Subfamily with Distinct and Overlapping Functions in Regulation of Aliphatic Glucosinolates
